N-acetylmuramate degradation in Prochlorococcus marinus (strain SARG / CCMP1375 / SS120)

Class: Amino-sugar metabolism

Member: N-acetylmuramic acid 6-phosphate etherase, gene murQ (Pro_0941), UniProt Q7VC01, EC 4.2.1.126
  N-acetyl-D-muramate 6-phosphate + H2O = N-acetyl-D-glucosamine 6-phosphate + (R)-lactate [RHEA:26410]
  Evidence for the pathway: by sequence model
